Selenium compounds in cancer prevention
The antioxidant role of selenium and seleno-compounds. H. Tapiero, et al. Biomed Pharmacother. 2003 May-Jun;57(3-4):134-144. PMC6361120, Fig. 5

(a) Selenium compounds in cancer prevention. (b) Methylated selenium compounds. Methylated selenium compounds have been shown to modify various biological processes including suppression of angiogenesis and cancer prevention. Se ingested as Se-Met may follow the transsulfuration pathway, converted to Se-Cys and then cleaved to produce selenide. In contrast, Se-methyl selenocysteine (SeMSC) may be converted to methyl selenol by cleavage of the Se-methyl group. The chemical form of Se found in broccoli is similar to that found in Se garlic and the inhibition of carcinogenesis seems to be a consequence of the uniqueness of Se in those plants and not a consequence of the total intake of Se, garlic or broccoli.

Automatic matches of the figure's words to Homo sapiens gene names (unchecked): MMP21, PRKCB, PRKD3, MMP28, PRKCQ, PRKCZ, MMP25, VEGFD, PGF, VEGFA, NFKB1, GPX8, GPX6, GPX1, VEGFB, MMP20, MMP24, MMP15, MMP16, MMP1, MMP2, MMP3, MMP7, MMP8, VEGFC, GPX4, GPX5, MMP23B, MMP13, MMP14, PRKCI, JUN, MMP17, MMP19, MMP27, FOS, FOSB, GPX2, PRKCA, PRKCD, GPX7, MMP12, PRKCG, PRKCH, FOSL2, JUNB, JUND, FOSL1, MMP10, MMP11, PRKCE, GPX3, MMP9
